Caption: Models for retrotransposition. Five models have been proposed for three types of retrotransposition and all are variations of target-primed reverse transcription (TPRT); the first two steps are common in all models. (A) bottom strand cleavage; (B) target-primed reverse transcription; (C) top strand cleavage; (D) completion of first strand reverse transcription; (E) template jumping; (F) second strand cDNA synthesis by either RT or cellular DNA polymerase; (G) rejoining junctions; (H) annealing between top strand and first strand cDNA; (I) target-primed second strand cDNA synthesis with the usage of short sequence complementarity by either RT (double TPRT model), DNA polymerases in microhomolgy-mediated end-joining (MMEJ) pathway (MMEJ model), or DNA polymerases in non-homlogous end-joining (NHEJ) pathway (NHEJ model); (J) rejoining junctions; (K) annealing between top strand and template RNA; (L) target-primed reverse transcription from the top strand cleavage site; (M) RNA degradation and annealing between two cDNA strands; (N) DNA synthesis and rejoining junctions by unknown mechanisms.
Paper: Different integration site structures between L1 protein-mediated retrotransposition in cis and retrotransposition in trans. Kenji K Kojima. Mob DNA. 2010;1:17-17. PMC2912911, F1
Pathway figure: Models for retrotransposition
